UMP biosynthesis via de novo pathway in Streptococcus equi subsp. zooepidemicus (strain H70)

Class: Pyrimidine metabolism

Member: Putative dihydroorotate dehydrogenase A (fumarate), gene pyrD (SZO_13640), UniProt C0MCW6, EC 1.3.98.1
  (S)-dihydroorotate + fumarate = orotate + succinate [RHEA:30059]
  Cofactors: FMN
  Location: Cytoplasm

Sub-pathway: (S)-dihydroorotate from bicarbonate
Step 1 of 3: Carbamoyl phosphate synthase large chain, gene carB (SZO_08480), UniProt C0MEH1, EC 6.3.4.16, 6.3.5.5
  hydrogencarbonate + L-glutamine + 2 ATP + H2O = carbamoyl phosphate + L-glutamate + 2 ADP + phosphate + 2 H(+) [RHEA:18633]
  hydrogencarbonate + NH4(+) + 2 ATP = carbamoyl phosphate + 2 ADP + phosphate + 2 H(+) [RHEA:18029]
  Cofactors: Mg(2+), Mn(2+)
  Evidence for the pathway: by sequence model
Step 2 of 3: Aspartate carbamoyltransferase catalytic subunit, gene pyrB (SZO_08460), UniProt C0ME83, EC 2.1.3.2
  carbamoyl phosphate + L-aspartate = N-carbamoyl-L-aspartate + phosphate + H(+) [RHEA:20013]
  Evidence for the pathway: by sequence model

Sub-pathway: UMP from orotate
Step 2 of 2: Orotidine 5'-phosphate decarboxylase, gene pyrF (SZO_08130), UniProt C0ME50, EC 4.1.1.23
  orotidine 5'-phosphate + H(+) = UMP + CO2 [RHEA:11596]
  Evidence for the pathway: by sequence model
